alpha-N-Acetylneuraminyl-2,6-beta-D-galactosyl-1,4-N-acetyl-D-glucosaminyl-glycoprotein
KEGG compound C11377

[Properties]
* Formula: C25H41N2O19R

[Reactions]
* CMP-N-acetylneuraminate + beta-D-Galactosyl-1,4-N-acetyl-D-glucosaminyl-glycoprotein <=> CMP + alpha-N-Acetylneuraminyl-2,6-beta-D-galactosyl-1,4-N-acetyl-D-glucosaminyl-glycoprotein (R05580, EC 2.4.3.1)

[Cross-references]
* PubChem: 13551
